Organism: Homo sapiens

Complexes listed under this subunit:
1. [this subunit] x4 [PDB; PDB:7nwb, PDB:9bfa, PDB:7ntr, PDB:2coj, PDB:2cog, PDB:7nwe, PDB:7nwc, PDB:7nya]

Subunit: BCAT1